phenylalanyl-prolyl-arginine-chloromethyl ketone
Homo sapiens, Comparative Toxicogenomics Database, MeSH C040308

Phenylalanyl-prolyl-arginine-chloromethyl ketone results in decreased activity of protein:
- PLAT (PMID 33380422)

Interactions in context:
- phenylalanyl-prolyl-arginine-chloromethyl ketone inhibits the reaction [KRAS protein mutant form results in increased expression of AGT protein] (PMID 33380422)

Effects on cell and tissue processes:
- [Antipain co-treated with phenylalanyl-prolyl-arginine-chloromethyl ketone] results in decreased cell population proliferation, in Lung, Cell Line, Tumor (PMID 33380422)
